Pseudoephedrine
KEGG drug group DG01042

Class
- Cardiovascular agent
- DG01456  Adrenergic receptor agonist

Members
- D08449  Pseudoephedrine (INN)
- D00485  Pseudoephedrine hydrochloride (USP)
- D05648  Pseudoephedrine polistirex (USAN)
- D05649  Pseudoephedrine sulfate (USP)

Comment
- ATC code: R01BA02
